A lipid-related gene of Arabidopsis thaliana (LIPID MAPS Proteome Database).

EC Number: 3.6.3.1
Catalytic Activity: ATP + H(2)O + phospholipid(Side 1) = ADP + phosphate + phospholipid(Side 2).
Function: Involved in transport of phospholipids. {ECO:0000305}.
Similarity: Belongs to the cation transport ATPase (P-type) (TC 3.A.3) family. Type IV subfamily. {ECO:0000305}.
Subcellular Location: Membrane; Multi-pass membrane protein.
Reactome pathways: Ion channel transport; Ion transport by P-type ATPases; Transmembrane transport of small molecules
GO function: ATP binding (IEA); cation-transporting ATPase activity (IEA); magnesium ion binding (IEA); phospholipid-translocating ATPase activity (IEA)
GO component: integral component of membrane (IEA)
Domains: ATPase_P-typ_transduc_dom_A; Cation_transp_P_typ_ATPase; HAD-like domain; P-type ATPase, cytoplasmic domain N; P-type ATPase, phosphorylation site; P-type ATPase, subfamily IV

The entry described above is AT1G72700, putative phospholipid-transporting ATPase 5 (Arabidopsis thaliana).